GW 501516
Rattus norvegicus, Comparative Toxicogenomics Database, MeSH C425931

GW 501516 results in increased expression of mRNA:
- Cpt1b (PMID 18701451)
- Ucp2 (PMID 16239165)

GW 501516 results in increased activity of protein:
- Ppard (PMID 19103650)

GW 501516 binds to protein:
- Ppard (PMID 18701451)

Interactions in context:
- RELA protein inhibits the reaction [GW 501516 results in increased expression of CPT1B mRNA] (PMID 18701451)
- MDM2 protein inhibits the reaction [GW 501516 results in increased activity of PPARB protein] (PMID 19103650)
- [GW 501516 binds to PPARD protein] inhibits the reaction [Phenylephrine results in increased expression of NPPA mRNA] (PMID 18701451)
- [GW 501516 binds to PPARD protein] inhibits the reaction [Phenylephrine results in increased expression of NPPB mRNA] (PMID 18701451)
- [GW 501516 binds to PPARD protein] inhibits the reaction [Phenylephrine results in increased activity of RELA protein] (PMID 18701451)

Effects on cell and tissue processes:
- GW 501516 results in increased cell death, in Myoblasts, Cell Line (PMID 16239165)
